Organism: Drosophila melanogaster
Assembly: Heterodimer

Components:
mago (Protein mago nashi, UniProt P49028), 1 copy
tsu (RNA-binding protein 8A, UniProt Q9V535), 1 copy

PDB structures: 1HL6, 1OO0
Evidence: physical interaction evidence used in manual assertion (ECO:0000353); intact:EBI-447226
References: PMID 17459736, PMID 16170325, PMID 12704080

Complex: mago-y14 exon-exon junction subcomplex
Complex Portal accession: CPX-3100
Also called: Mago-RBM8A complex; mago nashi - RNA-binding protein 8A complex; mago nashi-tsunagi complex; exon-exon junction subcomplex mago nashi - tsunagi; mgn-Y14 complex

A nucleocytoplasmic transport complex that transports proteins and RNAs in and out of the nucleus. Shuttles between the nucleus, where it is loaded onto specific mRNAs, and the cytoplasm and functions in translational regulation. Component of the core exon-exon-junction complex (EJC), an assembly that endows the mature messenger ribonucleoprotein (mRNP) complexes with architectural information on the pre-mRNA intron structure and is important for coupling nuclear and cytoplasmic events in gene expression. Inhibits the ATPase activity of eIF4AIII (Q9VHS8) to ensure a stable association of the EJC core with the mRNA. Binds mRNA in the nucleus and is exported into the cytoplasm where it is dissociated from the mRNA by formation of Pym-mago-Y14 complex (CPX-3147). Following dissociation of Pym, mago-Y14 binds cdm (Imp13, Q9VEC5) to form nuclear import complex cdm-Mago-Y14 (CPX-3171). Released from cdm by Ran-GTP (Q9VZ23) forming cdm-Ran-GTP complex (CPX-3170) to enable mago-Y14 to act in next round of mRNP incorporation. Involved in regulation of pole plasma oskar mRNA localization.

Properties: mago is at the core of the heterodimer. It folds into a single domain with a flat beta-sheet that is flanked by alpha-helices on both sides. Y14 folds into three distinct domains: an N-terminal domain, an RNA-binding-like domain (RBD; residues 64-152; IPR000504) and a C-terminal low-complexity region. The RBD of Y14 does not bind RNA, but interacts with the alpha-helices of mago through its beta-sheet surface. A second interaction interface involves the beta-sheet surface of mago and the N-terminal domain of Y14.

Gene Ontology: mRNA export from nucleus (GO:0006406); positive regulation of nuclear-transcribed mRNA catabolic process, nonsense-mediated decay (GO:2000624); ATPase inhibitor activity (GO:0042030); nucleus (GO:0005634); cytosol (GO:0005829); nuclear export (GO:0051168); nuclear import (GO:0051170); regulation of pole plasm oskar mRNA localization (GO:0007317); exon-exon junction subcomplex mago-y14 (GO:1990501)